Reaction: H+ + NADPH + 3-Buten-2-one <-> NADP+ + 2-Butanone (SABIO-RK)

Arabidopsis thaliana: With NAD(+) or NADP(+) as acceptor (EC 1.3.1), AOR (Q9ZUC1). Source: NADPH-dependent reductases involved in the detoxification of reactive carbonyls in plants (PMID 21169366).
  3-Buten-2-one + H+ + NADPH => NADP+ + 2-Butanone; rate law Michaelis-Menten; recombinant; pH 7; Km(3-Buten-2-one) 0.00013 ± 2e-05 M, kcat/Km(3-Buten-2-one) 2.69e+04 ± 5200 M^-1 s^-1, concentration(NADPH) 0.0001 M, kcat 3.5 ± 0.4 s^-1
Cucumis sativus: With NAD(+) or NADP(+) as acceptor (EC 1.3.1), ChlAOR (E2S0A5). Source: NADPH-dependent reductases involved in the detoxification of reactive carbonyls in plants (PMID 21169366).
  3-Buten-2-one + NADPH + H+ => NADP+ + 2-Butanone; tissue leaf; rate law Michaelis-Menten; pH 7; Km(3-Buten-2-one) 0.00288 ± 0.00029 M, kcat/Km(3-Buten-2-one) 2.57e+04 ± 3800 M^-1 s^-1, concentration(NADPH) 0.0001 M, kcat 74 ± 8.6 s^-1